Reaction: 4alpha-(hydroxymethyl)ergosta-7,24(241)-dien-3beta-ol,ferrocytochrome-b5:oxygen oxidoreductase
KEGG reaction R12373

## Equation
4alpha-(Hydroxymethyl)ergosta-7,24(24(1))-dien-3beta-ol + 2 Ferrocytochrome b5 + Oxygen + 2 H+ <=> 4alpha-Formylergosta-7,24(24(1))-dien-3beta-ol + 2 Ferricytochrome b5 + 2 H2O

## Compounds
  H2O (C00001, H2O)
  Oxygen (C00007, O2)
  H+ (C00080, H)
  Ferricytochrome b5 (C00996)
  Ferrocytochrome b5 (C00999)
  4alpha-(Hydroxymethyl)ergosta-7,24(24(1))-dien-3beta-ol (C22117, C29H48O2)
  4alpha-Formylergosta-7,24(24(1))-dien-3beta-ol (C22118, C29H46O2)

## Substrate-product pairs
  4alpha-(Hydroxymethyl)ergosta-7,24(24(1))-dien-3beta-ol / 4alpha-Formylergosta-7,24(24(1))-dien-3beta-ol (RC00450)

## Enzymes
  plant 4alpha-monomethylsterol monooxygenase (EC 1.14.18.11)

## Comment
  the second step of three-step reaction (see R12378, R12372+R12373+R12374)
